# ARID2 (AT-rich interaction domain 2)

Organism: Homo sapiens
Source: CollecTRI2
Regulator class: DNA-binding transcription factor
Content: signed links from curated resources and from text mining of abstracts (ExTRI2); counts in brackets are statements of an increase or a decrease

Activated targets (14):
- BRCA1 (BRCA1 DNA repair associated): ExTRI2; PMID 35017665
- TFRC (transferrin receptor): ExTRI2; PMID 36315994
- GZMB (granzyme B): ExTRI2 (2 up, 0 down); PMID 36269235
- ALDH1A1 (aldehyde dehydrogenase 1 family member A1): ExTRI2; PMID 35412614
- TP53BP1 (tumor protein p53 binding protein 1): ExTRI2; PMID 35017665
- RAD51 (RAD51 recombinase): ExTRI2; PMID 35017665
- IFITM1 (interferon induced transmembrane protein 1): ExTRI2 (3 up, 2 down); PMID 31075894, 33051312
- CAV1 (caveolin 1): ExTRI2; PMID 33051312
- NPPA (natriuretic peptide A): ExTRI2; PMID 16782067
- IFNG (interferon gamma): ExTRI2 (2 up, 0 down); PMID 36269235
- TNF (tumor necrosis factor): ExTRI2 (2 up, 0 down); PMID 36269235
- IDO1 (indoleamine 2,3-dioxygenase 1): ExTRI2; PMID 32929219
- NEDD4L (NEDD4 like E3 ubiquitin protein ligase): ExTRI2; PMID 36396719
- BAX (BCL2 associated X, apoptosis regulator): ExTRI2; PMID 33786634

Repressed targets (26):
- NLRC5 (NLR family CARD domain containing 5): ExTRI2 (1 up, 2 down); PMID 33090288
- CDK4 (cyclin dependent kinase 4): ExTRI2; PMID 27351279
- FTL (ferritin light chain): ExTRI2; PMID 36315994
- CD44 (CD44 molecule (IN blood group)): ExTRI2 (0 up, 3 down); PMID 27095763
- SNAI1 (snail family transcriptional repressor 1): ExTRI2; PMID 32071245
- CDKN1A (cyclin dependent kinase inhibitor 1A): ExTRI2; PMID 36315994
- MIR1323 (microRNA 1323): ExTRI2 (0 up, 3 down); PMID 36074605
- VEGFA (vascular endothelial growth factor A): ExTRI2; PMID 33786634
- CCNE1 (cyclin E1): ExTRI2 (0 up, 2 down); PMID 27351279
- PDCD1 (programmed cell death 1): ExTRI2; PMID 36269235
- KRT8 (keratin 8): ExTRI2; PMID 35869277
- CDKN1B (cyclin dependent kinase inhibitor 1B): ExTRI2; PMID 36315994
- LAG3 (lymphocyte activating 3): ExTRI2; PMID 36269235
- BCL2 (BCL2 apoptosis regulator): ExTRI2; PMID 33786634
- MMP3 (matrix metallopeptidase 3): ExTRI2; PMID 33786634
- CCND1 (cyclin D1): ExTRI2 (0 up, 3 down); PMID 27351279, 33786634
- HSPA1A (heat shock protein family A (Hsp70) member 1A): ExTRI2; PMID 34858604
- CXCL10 (C-X-C motif chemokine ligand 10): ExTRI2; PMID 33333124
- PCNA (proliferating cell nuclear antigen): ExTRI2; PMID 33786634
- CXCL9 (C-X-C motif chemokine ligand 9): ExTRI2; PMID 33333124
- RB1 (RB transcriptional corepressor 1): ExTRI2; PMID 27351279
- CCL5 (C-C motif chemokine ligand 5): ExTRI2; PMID 33333124
- MMP9 (matrix metallopeptidase 9): ExTRI2; PMID 33786634
- STAT1 (signal transducer and activator of transcription 1): ExTRI2; PMID 33333124
- KRT18 (keratin 18): ExTRI2; PMID 35869277
- FTH1 (ferritin heavy chain 1): ExTRI2; PMID 36315994

Targets with no sign in the literature, given a negative sign by the database's default rules (9):
- IFI16 (interferon gamma inducible protein 16): ExTRI2; PMID 25050461
- ETV4 (ETS variant transcription factor 4): ExTRI2; PMID 35022500
- NCAM2 (neural cell adhesion molecule 2): ExTRI2; PMID 35869277
- CD274 (CD274 molecule): ExTRI2; PMID 35149558
- ADAM23 (ADAM metallopeptidase domain 23): ExTRI2; PMID 35869277
- MYC (MYC proto-oncogene, bHLH transcription factor): ExTRI2; PMID 32958952
- ETV5 (ETS variant transcription factor 5): ExTRI2; PMID 35022500
- AKR1C2 (aldo-keto reductase family 1 member C2): ExTRI2; PMID 35869277
- NOS1 (nitric oxide synthase 1): ExTRI2; PMID 35869277
